Proinflammatory challenge and anti‐inflammatory drugs on expression of genes related to tryptophan and kynurenine metabolism
Effects of anti‐inflammatory drugs on the expression of tryptophan‐metabolism genes by human macrophages. Tim Regan, et al. J Leukoc Biol. 2018 Apr;103(4):681-692. PMC5918594, Figure 4

Effects of proinflammatory challenge and anti‐inflammatory drugs on expression of genes related to tryptophan and kynurenine metabolism. The pathway model summarizes the metabolic role of 8 proteins involved in tryptophan transport or catabolism as illustrated. The profile of expression changes for each gene following proinflammatory challenge is shown by the line graphs during each drug treatment. Significance is depicted for every significant interaction of anti‐inflammatory drug treatment with proinflammatory challenge, and color coded for each drug treatment. *P < 0.05, **P < 0.01

Automatic matches of the figure's words to Homo sapiens gene names (unchecked): SLC7A8, SLC16A10, SLC7A5, SLC3A2, IDO1, AFMID, KYNU, MAOA, KMO, HAAO, GOT2, TPH1
